(A,B) Relative abundances of the genes involved in (A) the HP/HB cycle (modified from Qin et al., ) and (B) the Calvin cycle between the sediment and seawater metagenomes of the Yap Trench
Metagenomics Reveals Microbial Diversity and Metabolic Potentials of Seawater and Surface Sediment From a Hadal Biosphere at the Yap Trench. Xinxu Zhang, et al. Front Microbiol. 2018;9:2402. PMC6194347, F2

(A,B) Relative abundances of the genes involved in (A) the HP/HB cycle (modified from Qin et al., ) and (B) the Calvin cycle between the sediment and seawater metagenomes of the Yap Trench. The pie chart of each gene indicates its relative proportion between the three sediment (yellow) and the three seawater (blue) metagenomes. (1), acetyl-CoA-propionyl-CoA carboxylase; (2), malonyl-CoA reductase (NADPH); (3), 3-hydroxypropionyl-CoA synthetase (ADP-forming); (4), 3-hydroxypropionyl-CoA dehydratase; (5), methylmalonyl-CoA epimerase; (6), methylmalonyl-CoA mutase; (7), 4-hydroxybutyryl-CoA synthetase (ADP-forming); (8), 4-hydroxybutyryl-CoA dehydratase; (9), 3-hydroxybutyryl-CoA dehydrogenase; (10), propanoyl-CoA C-acyltransferase. rbc, ribulose-bisphosphate carboxylase; pgk, phosphoglycerate kinase; gap, glyceraldehyde-3-phosphate dehydrogenase; aldo/fba, fructose-bisphosphate aldolase; fbp/glp, fructose-1,6-bisphosphatase; tkt, transketolase; glpX-SEBP, sedoheptulose-bisphosphatase; rpi, ribose 5-phosphate isomerase; prk, phosphoribulokinase. The abundance of each gene is listed in Table . (C) Gene abundances involved in the microbial nitrogen cycle in the six metagenomes of the Yap Trench. nif, nitrogenase; gln, glutamine synthetase; ald, alanine dehydrogenase; ure, urease; A_amo, archaeal ammonia monooxygenase; B_amo, bacterial ammonia monooxygenase; hao, hydroxylamine oxidoreductase; nxr, nitrite oxidoreductase; nap, periplasmic nitrate reductase; nar, nitrate reductase; nir, nitrite reductase; nor, nitric oxide reductase; nos, nitrous oxide reductase; hdh, hydrazine dehydrogenase; hzs, hydrazine synthase; nrf, nitrite reductase. (D) The relative gene abundances between the sediment and seawater metagenomes as depicted by the width of solid lines. The yellow line indicates abundance higher in sediments, the blue line indicates higher in seawater, and the black line indicates no difference. The dashed line indicates little to no support for a pathway. The numbers/abbreviations in red indicate statistical significant between the three sediment and the three seawater metagenomes (P < 0.05).
